A compound

[Properties]
- Formula: C28H46O
- Exact mass: 398.3549
- Mol weight: 398.66

[Reactions]
- 3-Keto-4-methylzymosterol + NADPH + H+ <=> this compound + NADP+ (R07495, EC 1.1.1.270)
- this compound + 6 Ferrocytochrome b5 + 3 Oxygen + 6 H+ <=> 4alpha-Carboxy-5alpha-cholesta-8,24-dien-3beta-ol + 6 Ferricytochrome b5 + 4 H2O (R12403, EC 1.14.18.9)

[Pathways]
- Steroid biosynthesis (map00100)
- Metabolic pathways (map01100)
- Biosynthesis of secondary metabolites (map01110)

[Modules]
- Cholesterol biosynthesis, FPP => cholesterol (M00101)
- Ergocalciferol biosynthesis, FPP => ergosterol/ergocalciferol (M00102)

[Classification]
- Lipids > ST  Sterol lipids > ST01 Sterols > ST0101 Cholesterol and derivatives

This compound is 4alpha-Methylzymosterol.
KEGG compound C05103

[Cross-references]
- PubChem: 7531
- ChEBI: 181919 1949
- LIPIDMAPS: LMST01010202
- KNApSAcK: C00023768
- J-GLOBAL: J669.213C
